Enzyme: EPHB2
Species: Mus musculus
Database: iPTMnet
Note: the organism is that of the substrates

Substrates (phosphorylation sites) (1):
- Arhgef15 (Rho guanine nucleotide exchange factor 15): Y361 (UniProt); PMID 21029865
